EC 1.14.19.1: stearoyl-CoA 9-desaturase (BRENDA) (part 15 of 17)
Reaction: stearoyl-CoA + 2 ferrocytochrome b5 + O2 + 2 H+ = oleoyl-CoA + 2 ferricytochrome b5 + 2 H2O

Variants:
- Myc epitope at the C terminus and additional HA epitope at predicted loops, after amino acid 93, 138 or 241; Mus musculus [Man 2006]
- SCD1 -/- mice have a decrease in cellular levels of malonyl-CoA in the liver; Mus musculus [Dobrzyn 2006a]
- SCD1 deficiency attenuates fasting-induced liver steatosis in peroxisome proliferator-activated receptor alpha-deficient mice; Mus musculus [Dobrzyn 2006a]
- SCD1 deficiency corrects the hypometabolic phenotype and hepatic steatosis of ob/ob mice; Mus musculus [Dobrzyn 2006a]
- SCD1 deficiency increases the rate of beta-oxidation in liver, skeletal muscle and brown adipose tissue; Mus musculus [Dobrzyn 2006a]
- SCD1 knockout mice show reduced levels of fatty acid transport proteins and lipid content on the heart, as well as decreased fatty acid beta-oxidation and a downregulated peroxisome proliferator-activated receptor-alpha, PPARalpha, pathway, the signalling pathways involved in glucose transport are affected, phenotype, overview; Mus musculus [Dobrzyn 2008a]
- SCD1-deficient mice show significantly higher total and resting oxygen consumption than littermate controls; Mus musculus [Dobrzyn 2006a]
- activities of enzymes with HA epitope tagged to the N terminus and Myc epitope tagged to the C terminus expressed in HeLa cells are 23fold and 39fold higher than in cells transfected with an empty vector, acitivities of enzymes with HA epitope after amino acid 93 and 138 additionally Myc epitope tagged to the C terminus are 5.5fold and 5.9fold higher than in cells transfected with an empty vector, respectively; Mus musculus [Man 2006]
- fusion protein of enzyme isoform ADS1 or ADS2 with plastid targeting sequence of palmitic acid DELTA7 desaturase targets enzymes to plastid and shifts regiospecificity of enzymes from DELTA9 desaturase to DELTA7 desaturase; Arabidopsis thaliana [Heilmann 2004]
- generation of global and tissue specific SCD1 knockout mice, phenotypes, detailed overview; Mus musculus [ALJohani 2017]
- generation of liver-specific SCD3 knockout mice, phenotype. Partial restoration of endogenous palmitoleate levels in the liver through overexpression of mouse wild-type SCD3 isoform; Mus musculus [ALJohani 2017]
- leptin-deficient obese ob/ob mice lacking SCD1 showed markedly reduced adiposity, despite higher food intake; Mus musculus [Dobrzyn 2006a]
- mice with targeted disruption in the SCD1 gene have increased energy expenditure, reduced body adiposity, increased insulin sensitivity and are resistant to diet-induced obesity; Mus musculus [Dobrzyn 2006a]
- near complete transfer of the in vitro expressed enzyme integral membrane protein into the liposomes, followed by single step purification via centrifugation in a density gradient yielded proteoliposomes with the desaturase in high purity as judged by capillary electrophoresis, overview; Homo sapiens [Goren 2008]
- no activity when HA epitope is inserted after amino acid 241; Mus musculus [Man 2006]
- scd1 gene silencing by siRNA resulting in 90% reduction in scd1 mRNA expression, ceramide spectrum in the mutant, membrane microdomain lipid and acyl chain composition are altered in SCD1 knockdown mutant cells, phenotype, overview. Short range lateral diffusion, using 1-pyrenedecanoic acid, is highly reduced in mutant cell membranes. SCD1 knockout activates the expression of enzymes involved in the remodelling of phospholipids; Mus musculus [Rodriguez-Cuenca 2016]
- siRNA-mediated downregulation of stearoyl-coenzyme A desaturase-1 (SCD1) in diabetic proximal tubular epithelial cells; Mus musculus [Iwai 2016]
- silencing of SCD1 does not downregulate 3T3-L1 cell differentiation or gene expression, inhibition of adipogenesis caused by SCD2 depletion is associated with a decrease in peroxisome proliferator-activated receptor alpha mRNA and protein, whereas in mature adipocytes loss of SCD2 diminishes PPARalpha protein levels, with little change in mRNA levels and protein translation levels; Mus musculus [Christianson 2008]
- stability and activity of several GFP-fusion mutant enzymes variants, resistance os sensitivity to mycobacterial proteases, overview; Mycobacterium tuberculosis [Chang 2008]
- yeast expression strain carries a mutation in the stearoyl-CoA desaturase gene; Picea glauca [Marillia 2002]
- C222S (with Myc epitope tagged to the C terminus, expressed in HeLa cells, actitivity comparable to that of the wild-type); Mus musculus [Man 2006]
- C233S (with Myc epitope tagged to the C terminus, expressed in HeLa cells, actitivity comparable to that of the wild-type); Mus musculus [Man 2006]
- C322S (with Myc epitope tagged to the C terminus, expressed in HeLa cells, actitivity comparable to that of the wild-type); Mus musculus [Man 2006]
- C92S (with Myc epitope tagged to the C terminus, expressed in HeLa cells, actitivity comparable to that of the wild-type); Mus musculus [Man 2006]
- C92S/C97S/C222S/C322S (with Myc epitope tagged to the C terminus, expressed in HeLa cells, actitivity 5fold increased compared with cells transfected with the empty vector, clear ER pattern); Mus musculus [Man 2006]
- C97S (with Myc epitope tagged to the C terminus, expressed in HeLa cells, actitivity comparable to that of the wild-type); Mus musculus [Man 2006]
- I112A/E113L (site-directed mutagenesis, the mutation is able to convert isozyme SCD3 from exclusively a 16:0 desaturase into a predominantly 18:0 desaturase); Mus musculus [Bai 2015]
- L146F (point mutation in ssi2 gene, causes reduced desaturase activity); Arabidopsis sp. [Kachroo 2001]
- V119A/D281Q/P282S E113L (site-directed mutagenesis, the mutation of the residues which are located away from the end of the substrate tunnel, causes no change in the reaction specificity of isozyme SCD3); Mus musculus [Bai 2015]

Subunits:
- N and C termini are oriented toward the cytosol, loop between the first and second transmembrane domain is oriented toward the ER lumen, the loop between the second and third transmembrane domain is oriented toward the cytosol, the loop between the third and fourth transmembrane domain is oriented toward the ER lumen, indirect immunofluorescence of transiently transfected HeLa cells; Mus musculus [Man 2006]
- isozyme SCD1 has four transmembrane helices (TM1-TM4) arranged in a cone-like shape with TM4 sandwiched between TM1 and TM2, the N- and C-termini are on the cytosolic side of the membrane. On the cytosolic side, TM2 and TM4 protrude three helical turns out of the membrane and provide some of the coordinating residues for the dimetal active site. The cytosolic domain comprises 93 residues between TM2 and TM3 (C1) and the 90-residue C-terminus (C2). The C1 and C2 domains contain six and five alpha-helices, respectively. Three of the alpha-helices (AH1 on C1 and AH7 and AH9 on C2) are amphipathic and likely provide interactions between the cytosolic domain and the lipid bilayer. Structure analysis and modelling, overview. Structural role of Arg249. Structure of the SCD1 cytoplasmic domain, model; Mus musculus [Bai 2015]
- x * 26100, about, sequence calculation; Tigriopus kingsejongensis [Jung 2016]
- x * 33600, SDS-PAGE; Gallus gallus [Joshi 1981, Prasad 1979]
- x * 33650, calculated; Cyprinus carpio [Tiku 1996]
- x * 33800 for cold treated carp, SDS-PAGE; Cyprinus carpio [Macartney 1996]
- x * 35000, SDS-PAGE; Helianthus annuus [Griffiths 1998]
- x * 37000, SDS-PAGE; Rattus norvegicus [Reh 2008]
- x * 40000, recombinant enzyme, SDS-PAGE; Mesocricetus auratus [Wang 2008]
- x * 41000., SDS-PAGE; Mus musculus [Miyazaki 2003]
- x * 43100, about, sequence calculation; Tigriopus kingsejongensis [Jung 2016]
- x * 43700, calculated; Picea glauca [Marillia 2002]
- x * 53000; Rattus norvegicus [Jeffcoat 1977b]
- x * 53000, disc-gel electrophoresis; Rattus norvegicus [Strittmatter 1974]
- x * 55000; Rattus norvegicus [Prasad 1979]
- x * 75000, about, recombinant untagged enzyme, SDS-PAGE; Mycobacterium tuberculosis [Chang 2008]
- dimer; Ricinus communis [Tremblay 2010]
- dimer homodimer, 2 * 40000; Spinacia oleracea [Yang 1999]
- monomer (1 * 27000, SDS-PAGE); Rattus norvegicus [Jones 1981]

Molecular weight:
- SCD protein undetectable in 24 microg/day leptin-treated ob/ob mice with or without exogenous insulin treatment; Mus musculus [Biddinger 2006]
- 114000 Da (calculated from amino acid sequence); Plasmodium falciparum [Gratraud 2009]
- 26500 Da (gel filtration); Rattus norvegicus [Jones 1981]
- 27000 Da (1 * 27000, SDS-PAGE); Rattus norvegicus [Jones 1981]
- 33000 Da; Cyprinus carpio [Trueman 2000]
- 33600 Da (x * 33600, SDS-PAGE); Gallus gallus [Joshi 1981, Prasad 1979]
- 33650 Da (x * 33650, calculated); Cyprinus carpio [Tiku 1996]
- 33800 Da (x * 33800 for cold treated carp, SDS-PAGE); Cyprinus carpio [Macartney 1996]
- 35000 Da (x * 35000, SDS-PAGE); Helianthus annuus [Griffiths 1998]
- 37000 Da (SDS-PAGE); Mus musculus, Rattus norvegicus [Paton 2009, Reh 2008]
- 37000 Da (Western Blot using an antibody against SCD1); Homo sapiens [Hulver 2005]
- 40000 Da (x * 40000, recombinant enzyme, SDS-PAGE); Mesocricetus auratus [Wang 2008]
- 40000 homodimer, 2 * 40000; Spinacia oleracea [Yang 1999]
- 41000 Da (Myc or HA epitope tagged proteins expressed in HeLa cells, immunoblot using anti-Myc and ant-HA antibodies); Mus musculus [Man 2006]
- 41000 Da (SDS-PAGE); Sus scrofa [Reh 2008]
- 43400 Da (calculated from amino acid sequence); Pseudoalteromonas sp. [Li 2009c]
- 43700 Da (x * 43700, calculated); Picea glauca [Marillia 2002]
- 53000 Da (x * 53000); Rattus norvegicus [Jeffcoat 1977b]
- 53000 Da (x * 53000, disc-gel electrophoresis); Rattus norvegicus [Strittmatter 1974]
- 55000 Da (x * 55000); Rattus norvegicus [Prasad 1979]
- 58000 Da (hSCD 5 fused to GFP, immunoblot with anti-GFP antibody); Homo sapiens [Wang 2005]
- 58000 Da (hSCD1 fused to GFP, immunoblot with anti-GFP antibody); Homo sapiens [Wang 2005]
- 75000 Da (x * 75000, about, recombinant untagged enzyme, SDS-PAGE); Mycobacterium tuberculosis [Chang 2008]

pH optimum:
- 6.8 (range from pH 6.5 to 7.5); Bos taurus [McDonald 1973]
- 7 (with NADH and NADPH); Rattus norvegicus [Oshino 1971]
- 7.2; Gallus gallus, Rattus norvegicus [Prasad 1979]
- 7.2 (assay at); Mycolicibacterium phlei, Rattus norvegicus, Gallus gallus, Mus musculus, Homo sapiens [Fulco 1964, Oshino 1971, Joshi 1981, Miyazaki 2001, Dobrzyn 2008a, Goren 2008]
- 7.35 (assay at); Rattus norvegicus [Scott 1979]
- 7.4 (assay at); Sus scrofa, Bos taurus, Rattus norvegicus [Ghesquier 1983, McDonald 1973, Chung 2007, Toyama 2007]
- 7.5 (assay at); Rattus norvegicus, Mus musculus, Homo sapiens [Jeffcoat 1977a, Liu 2007]
- 7.6 (assay at); Cyprinus carpio [Macartney 1996]
- 7.8 (with ascorbate); Rattus norvegicus [Oshino 1971]
- 8.2-8.3 (assay at pH 8.4); Fusarium oxysporum [Wilson 1978]
- 8.7 (but assay at pH 7.4, to standardize the experiments in vitro with those carried out with intact bacteria); Psychrobacter urativorans [Foot 1983]

pH range:
- 5.5-9 (pH 5.5: about 80% of maximum activity, pH 9.0: about 45% of maximum activity); Bos taurus [McDonald 1973]

Temperature optimum:
- 21 °C (assay at); Psychrobacter urativorans [Foot 1983]
- 23 °C (assay at); Mus musculus [Miyazaki 2001]
- 25 °C; Rattus norvegicus [Strittmatter 1974, Strittmatter 1978]
- 25 °C (assay at); Fusarium oxysporum, Picea glauca [Wilson 1978, Marillia 2002]
- 30 °C (assay at); Mycolicibacterium phlei, Rattus norvegicus, Bos taurus, Cyprinus carpio [Fulco 1964, Oshino 1971, Jeffcoat 1977a, McDonald 1973, Macartney 1996, Toyama 2007]
- 37 °C (assay at); Rattus norvegicus, Sus scrofa, Bos taurus, Homo sapiens [Jones 1981, Ghesquier 1983, Chung 2007, Goren 2008]
- 37 °C (in vivo assay at); Homo sapiens [Lyn 2014]

Temperature range:
- 8-50 °C (rate of desaturation of stearoyl-CoA increases); Bos taurus [McDonald 1973]

pI:
- 9.2 (calculated from amino acid sequence); Plasmodium falciparum [Gratraud 2009]
- 9.5 (calculated from amino acid sequence); Pseudoalteromonas sp. [Li 2009c]

Thermal stability:
- 50% loss of activity after repeated freezing and thawing; Gallus gallus [Prasad 1979]
- repeated freezing causes loss of activity; Fusarium oxysporum [Wilson 1978]
- 30 °C (30 min in distilled water or 0.1 M phosphate buffer, pH 7.2 causes in almost complete loss of activity); Mycolicibacterium phlei [Fulco 1964]
- 32 °C (30 min, 70-80% of activity); Rattus norvegicus [Strittmatter 1974]

Stability:
- 50% loss of activity caused by repeated freezing and thawing; Gallus gallus [Joshi 1981]
- rapid isolation of enzyme and storage at -70°C is required; Rattus norvegicus [Strittmatter 1974]
- relatively labil; Rattus norvegicus [Strittmatter 1978]

Storage:
- -20°C, argon, microsomal fraction, stable for up to 4 weeks; Fusarium oxysporum [Wilson 1978]
- -20°C, sedimented enzyme, 0.25 M sucrose, 2 weeks, without significant loss of activity; Mycolicibacterium phlei [Fulco 1964]
- -20°C, supernatant fraction, over 1 year, without loss of activity; Mycolicibacterium phlei [Fulco 1964]
- -30°C, freeze-dried microsomal preparation, 12 months stable, activity is retained; Bos taurus [McDonald 1973]
- -60°C, 0.12 M sodium phosphate buffer, pH 8.0, 0.5% Triton X-100, stable for several months; Gallus gallus [Prasad 1979]
- -70°C, stable at least 6 months; Gallus gallus [Joshi 1981]
- -75°C, fractions during purification, overnight, 20-50% loss of activity; Rattus norvegicus [Strittmatter 1978]
- -75°C, more than 95% pure last fraction, 3 months, no loss of activity; Rattus norvegicus [Strittmatter 1978]
- -80°C, saline solution, 150 mM NaCl, 0.1 mM EDTA, 20 mM HEPES, pH 7.4; Cyprinus carpio [Trueman 2000]
- 0°C, above 95% pure last fraction, 15-20 hours, 30-50% loss of activity; Rattus norvegicus [Strittmatter 1978]
- 4°C, 1 mM or 10 mM potassium phosphate buffer, pH 7.2, 24 hours, activity irreversibly lost; Mycolicibacterium phlei [Fulco 1964]
- 4°C, microsomes, 24 hours, inhibition of desaturase by the cytosolic fraction rather than stimulation; Rattus norvegicus [Jones 1981]
- enzyme cannot be stored overnight without loss of 20-50% of activity before fraction 5; Rattus norvegicus [Strittmatter 1974]
- reduced enzyme is stable under O2 for hours; Spinacia oleracea [Yang 1999]

Crystal structure:
- purified DELTA223 N-terminally truncated recombinant isozyme SCD1 bound to stearoyl-CoA and two ions of Zn2+ instead of Fe2+, X-ray diffraction structure determination and analysis at 2.6 A resolution, single-wavelength anomalous dispersion; Mus musculus [Bai 2015]
- purified enzyme in complex with its substrate stearoyl-CoA, X-ray diffraction structure determination and analysis at 3.25 A resolution. The two iron cations are replaced by zinc cations in the crystal structure; Homo sapiens [Koeberle 2016]
- purified free enzyme, X-ray diffraction structure determination and analysis at 2.6 A resolution. The two iron cations are replaced by zinc cations in the crystal structure; Mus musculus [Koeberle 2016]

Cloning:
- cDNA fragment corresponding to bp 278-2005 of the sequence was subcloned into a pcDNA3 vector in antisense orientation and stably transfected into SV40-WI38 lung fibroblasts cells, enzyme activity reduced in these stable cell clones, reduced protein level, reduced enzyme expression slows the rate of cell proliferation and suppresses anchorage-independent proliferation, SCD deficiency promotes apoptosis in a ceramide-independent manner; Homo sapiens [Scaglia 2005b]
- coexpression of acyl carrier protein isoform I gene and holo-acyl carrier protein synthase of Escherichia coli; Spinacia oleracea [Yang 1999]
- expressed in Escherichia coli Rosetta (DE3) cells; Pseudoalteromonas sp. [Li 2009c]
- expressed in HEK-293 cell; Homo sapiens [Wu 2010]
- expressed in HEK-293 cells; Homo sapiens [Peter 2009]
- expressed in HEK-293A cells; Homo sapiens [Uto 2009b]
- expressed in HeLa cells, tagged with myc epitope at the C terminus or HA epitope; Mus musculus [Man 2006]
- expressed in L6GLUT4myc myoblasts, localized in endoplasmic reticulum-like subcellular structures, laser scanning microscopy; Rattus norvegicus [Voss 2005]
- expressed in primary human skeletal muscle cells from obese and lean donors, SCD1 mRNA levels are increased 2.8fold, protein levels are increased 5.7fold in myotubes from obese compared to lean subjects; Homo sapiens [Hulver 2005]
- expressed in Saccharomyces cerevisiae; Dendrolimus punctatus [Lienard 2010]
- expressed in Saccharomyces cerevisiae strain ole1; Bombus lucorum [Matouskova 2008]
- expression in Escherichia coli, transfection of Arabidopsis by Agrobacterium tumefaciens clones; Arabidopsis sp. [Kachroo 2001]
- expression of DELTA9-3 gene in Saccharomyces cerevisiae; Mortierella alpina [MacKenzie 2002]
- four stearoyl-CoA desaturase genes; Mus musculus [Dobrzyn 2005]
- gender- and age-related quantitative expression analysis of SCD in brains in relation to the fatty acid composition, overview; Homo sapiens [McNamara 2008]
- gene complements genetic disruption of OLE1 of Saccharomyces cerevisiae; Lentinula edodes [Sakai 2003]
- gene rv3229c, DNA and amino acid sequence determination and analysis, expression of wild-type and mutant enzymes in Escherichia coli as c-Myc and/or His-tagged protein, DesA3 expressed as a fusion with either a C-terminal His6 or c-myc tag has consistently higher activity and stability than native DesA3 having the native C-terminal sequence of LAA. The native C-terminal sequence of LAA apparently serves as a binding determinant for a mycobacterial protease/degradation system directed at DesA3. Fusion of only the last 12 residues of native DesA3 to the C-terminal of GFP is sufficient to make GFP unstable; Mycobacterium tuberculosis [Chang 2008]
- gene scd, lentiviral-based overexpression and knockdown of SCD in tumor-initiating cells; Homo sapiens [Ma 2017]
- gene SCD, quantitative real-time PCR expression analysis; Bos taurus [Aardema 2017]
- gene SCD, semiquantitative and quantitative RT-PCR enzyme expression analysis; Homo sapiens [Yang 2017]
- gene SCD-1, DNA and amino acid sequence determination and analysis, sequence comparisons, phylogenetic analysis, recombinant expression in Escherichia coli srain BL21(DE3); Tigriopus kingsejongensis [Jung 2016]
- gene SCD-2, DNA and amino acid sequence determination and analysis, sequence comparisons, phylogenetic analysis, recombinant expression in Escherichia coli srain BL21(DE3); Tigriopus kingsejongensis [Jung 2016]
- gene SCD1, phylogenetic tree, sequence comparisons with other isozymes and enzymes from other organisms, overview; Bos taurus [Lengi 2007]
- gene scd1, quantitative real-time PCR enzyme expression analysis; Homo sapiens [Chen 2016]
- gene scd1, quantitative real-time PCR expression analysis; Homo sapiens [Lyn 2014]
- gene scd1, real-time PCR expression analysis; Mus musculus [Rodriguez-Cuenca 2016]
- gene scd1, recombinant expression of isozyme SCD1 in Saccharomyces cerevisiae monounsaturated fatty acid auxotroph L8-14C, which allows growth in media lacking unsaturated fatty acids. Optimization of enzyme expression method; Mus musculus [Bai 2015]
- gene scd3, recombinant expression of wild-type and mutant isozymes SCD3 in Saccharomyces cerevisiae monounsaturated fatty acid auxotroph L8-14C, wild-type exxpression allows growth in media lacking unsaturated fatty acids; Mus musculus [Bai 2015]
- gene SCD5, DNA and amino acid sequence determination and analysis, phylogenetic tree, sequence comparisons with other isozymes and enzymes from other organisms, overview; Bos taurus [Lengi 2007]
- heterologous gene expression in yeast; Picea glauca [Marillia 2002]
- heterologously expressed in Saccharomyces cerevisiae; Dendrolimus punctatus [Lienard 2010]
- hSCD1 and GFP-hSCD1 expressed in HEK-293 cells; Homo sapiens [Wang 2005]
- hSCD5 and GFP-fused hSCD5 expressed in HEK-293 cells; Homo sapiens [Wang 2005]
- identified of positive clones by screening with hybridization of cDNA of carp with rat DELTA9-desaturase cDNA; Cyprinus carpio [Tiku 1996]
- in vitro translation using a wheat germ cell-free extract in the presence of unilamelar liposomes, method optimization of cell-free translation to the assembly and purification of integral membrane protein complexes; Homo sapiens [Goren 2008]
- isoform Cds2; Cyprinus carpio [Polley 2003]
- isozyme SCD1, DNA and amino acid sequence determination and analysis, sequence comparisons, expression in HEK-293 cell microsomes; Mesocricetus auratus [Wang 2008]
- isozyme SCD2, DNA and amino acid sequence determination and analysis, sequence comparisons, expression in HEK-293 cell microsomes; Mesocricetus auratus [Wang 2008]
- isozyme SCD3, DNA and amino acid sequence determination and analysis, sequence comparisons, expression in HEK-293 cell microsomes; Mesocricetus auratus [Wang 2008]
- isozyme SCD5 liver-specific overexpression in isozyme SCD1 global knockout mutants; Homo sapiens [ALJohani 2017]
- overexpressed in INS-1 cell; Rattus norvegicus [Green 2011]
- overexpression in CHO cells results in a significant increase in the rate of triglyceride synthesis; Mus musculus [Dobrzyn 2006a]
- SCD1 and SCD2 expression analysis; Mus musculus [Christianson 2008]
- SCD1, realtime-PCR-based quantitative expression analysis; Rattus norvegicus [Toyama 2007]
- SCD2, realtime-PCR-based quantitative expression analysis; Rattus norvegicus [Toyama 2007]

References:
[Fulco 1964] Fulco, A.J.; Bloch, K. Cofactor requirements for the formation of DELTA9-unsaturated fatty acids in Mycobacterium phlei (1964), J. Biol. Chem., 239, 993-997.
[Oshino 1971] Oshino, N.; Imai, Y.; Sato, R. A function of cytochrome b5 in fatty acid desaturation by rat liver microsomes (1971), J. Biochem., 69, 155-167.
[Strittmatter 1974] Strittmatter, P.; Spatz, L.; Corcoran, D.; Rogers, M.J.; Setlow, B.; Redline, R. Purification and properties of rat liver microsomal stearyl coenzyme A desaturase (1974), Proc. Natl. Acad. Sci. USA, 71, 4565-4569.
[Joshi 1981] Joshi, V.C.; Prasad, M.R.; Sreekrishna, K. Terminal enzyme of stearoyl-CoA desaturation from chicken liver (1981), Methods Enzymol., 71, 252-258.
[Jones 1981] Jones, D.P.; Gaylor, J.L. A non-substrate-binding protein that stimulates microsomal stearyl-CoA desaturase (1981), Methods Enzymol., 71, 258-263.
[Strittmatter 1978] Strittmatter, P.; Enoch, H.G. Purification of stearyl-CoA desaturase from liver (1978), Methods Enzymol., 52, 188-193.
[Foot 1983] Foot, M.; Jeffcoat, R.; Russell, N. Some properties, including the substrate in vivo, of the DELTA9-desaturase in Micrococcus cryophilus (1983), Biochem. J., 209, 345-353.
[Wilson 1978] Wilson, A.C.; Miller, R.W. Growth temperature-dependent stearoyl coenzyme A desaturase activity of Fusarium oxysporum microsomes (1978), Can. J. Biochem., 56, 1109-1114.
[Scott 1979] Scott, W.; Foote, J.L. The inhibition of stearoyl-coenzyme A desaturase by phenyllactate and phenylpyruvate (1979), Biochim. Biophys. Acta, 573, 197-200.
[Jeffcoat 1977a] Jeffcoat, R.; Brawn, P.R.; Safford, R.; James, A.T. Properties of rat liver microsomal stearoyl-coenzyme A desaturase (1977), Biochem. J., 161, 431-437.
[Jeffcoat 1977b] Jeffcoat, R. The physiological role and control of mammalian fatty acyl-coenzyme A desaturases (1977), Biochem. Soc. Trans., 5, 811-818.
[Prasad 1979] Prasad, M.R.; Joshi, V.C. Purification and properties of hen liver microsomal terminal enzyme involved in stearoyl coenzyme A desaturation and its quantitation in neonatal chicks (1979), J. Biol. Chem., 254, 6362-6369.
[Ghesquier 1983] Ghesquier, D.; Carreau, J.P.; Robert, J.C.; Abastado, M.; Cheret, A.M.; Lewin, M.J.M. Cytochrome b5-dependent DELTA9 desaturation of fatty acids in gastric microsomes (1983), Biochim. Biophys. Acta, 751, 349-354.
[McDonald 1973] McDonald, T.M.; Kinsella, J.E. Stearyl-CoA desaturase of bovine mammary microsomes (1973), Arch. Biochem. Biophys., 156, 223-231.
[Trueman 2000] Trueman, R.J.; Tiku, P.E.; Caddick, M.X.; Cossins, A.R. Thermal thresholds of lipid restructuring and DELTA9-desaturase expression in the liver of carp (Cyprinus carpio L.) (2000), J. Exp. Biol., 203, 641-650.
[Griffiths 1998] Griffiths, G.; Griffiths, W.T.; Stobart, A.K. DELTA-9 desaturase activity in developing cotyledons of sunflower (Helianthus annuus. L) (1998), Phytochemistry, 48, 261-267.
[MacKenzie 2002] MacKenzie, D.A.; Carter, A.T.; Wongwathanarat, P.; Eagles, J.; Salt, J.; Archer, D.B. A third fatty acid DELTA9-desaturase from Mortierella alpina with a different substrate specificity to ole1p and ole2p (2002), Microbiology, 148, 1725-1735.
[Marillia 2002] Marillia, E.F.; Giblin, E.M.; Covello, P.S.; Taylor, D.C. A desaturase-like protein from white spruce is a DELTA9 desaturase (2002), FEBS Lett., 526, 49-52.
[Tiku 1996] Tiku, P.E.; Gracey, A.Y.; Macartney, A.I.; Beynon, R.J.; Cossins, A.R. Cold-induced expression of DELTA9-desaturase in carp by transcriptional and posttranslational mechanisms (1996), Science, 271, 815-818.
[Macartney 1996] Macartney, A.I.; Tiku, P.E.; Cossins, A.R. An isothermal induction of DELTA9-desaturase in cultured carp hepatocytes (1996), Biochim. Biophys. Acta, 1302, 207-216.
[Yang 1999] Yang, Y.S.; Broadwater, J.A.; Pulver, S.C.; Fox, B.G.; Solomon, E.I. Circular dichroism and magnetic circular dichroism studies of the reduced binuclear non-heme iron site of stearoyl-ACP DELTA9-desaturase: substrate binding and comparison to ribonucleotide reductase (1999), J. Am. Chem. Soc., 121, 2770-2783.
[Miyazaki 2001] Miyazaki, M.; Kim, H.J.; Man, W.C.; Ntambi, J.M. Oleoyl-CoA is the major de novo product of stearoyl-CoA desaturase 1 gene isoform and substrate for the biosynthesis of the Harderian gland 1-alkyl-2,3-diacylglycerol (2001), J. Biol. Chem., 276, 39455-39461.
[Kachroo 2001] Kachroo, P.; Shanklin, J.; Shah, J.; Whittle, E.J.; Klessig, D.F. A fatty acid desaturase modulates the activation of defense signaling pathways in plants (2001), Proc. Natl. Acad. Sci. USA, 98, 9448-9453.
[Polley 2003] Polley, S.D.; Tiku, P.E.; Trueman, R.T.; Caddick, M.X.; Morozov, I.Y.; Cossins, A.R. Differential expression of cold- and diet-specific genes encoding two carp liver DELTA9-acyl-CoA desaturase isoforms (2003), Am. J. Physiol., 284, R41-R50.
[Sakai 2003] Sakai, H.; Kajiwara, S. A stearoyl-CoA-specific Delta 9 fatty acid desaturase from the basidiomycete Lentinula edodes (2003), Biosci. Biotechnol. Biochem., 67, 2431-2437.
[Miyazaki 2003] Miyazaki, M.; Jacobson, M.J.; Man, W.C.; Cohen, P.; Asilmaz, E.; Friedman, J.M.; Ntambi, J.M. Identification and characterization of murine SCD4, a novel heart-specific stearoyl-CoA desaturase isoform regulated by leptin and dietary factors (2003), J. Biol. Chem., 278, 33904-33911.
[Heilmann 2004] Heilmann, I.; Pidkowich, M.S.; Girke, T.; Shanklin, J. Switching desaturase enzyme specificity by alternate subcellular targeting (2004), Proc. Natl. Acad. Sci. USA, 101, 10266-10271.
[Wang 2005] Wang, J.; Yu, L.; Schmidt, R.E.; Su, C.; Huang, X.; Gould, K.; Cao, G. Characterization of HSCD5, a novel human stearoyl-CoA desaturase unique to primates (2005), Biochem. Biophys. Res. Commun., 332, 735-742.
[Hulver 2005] Hulver, M.W.; Berggren, J.R.; Carper, M.J.; Miyazaki, M.; Ntambi, J.M.; Hoffman, E.P.; Thyfault, J.P.; Stevens, R.; Dohm, G.L.; Houmard, J.A.; Muoio, D.M. Elevated stearoyl-CoA desaturase-1 expression in skeletal muscle contributes to abnormal fatty acid partitioning in obese humans (2005), Cell Metab., 2, 251-261.
[Biddinger 2006] Biddinger, S.B.; Miyazaki, M.; Boucher, J.; Ntambi, J.M.; Kahn, C.R. Leptin suppresses stearoyl-CoA desaturase 1 by mechanisms independent of insulin and sterol regulatory element-binding protein-1c (2006), Diabetes, 55, 2032-2041.
[Voss 2005] Voss, M.D.; Beha, A.; Tennagels, N.; Tschank, G.; Herling, A.W.; Quint, M.; Gerl, M.; Metz-Weidmann, C.; Haun, G.; Korn, M. Gene expression profiling in skeletal muscle of Zucker diabetic fatty rats: implications for a role of stearoyl-CoA desaturase 1 in insulin resistance (2005), Diabetologia, 48, 2622-2630.
[Dobrzyn 2006a] Dobrzyn, P.; Dobrzyn, A. Stearoyl-CoA desaturase: a new therapeutic target of liver steatosis (2006), Drug Develop. Res., 67, 643-650.
[Chung 2007] Chung, K.Y.; Lunt, D.K.; Kawachi, H.; Yano, H.; Smith, S.B. Lipogenesis and stearoyl-CoA desaturase gene expression and enzyme activity in adipose tissue of short- and long-fed Angus and Wagyu steers fed corn- or hay-based diets (2007), J. Anim. Sci., 85, 380-387.
[Scaglia 2005b] Scaglia, N.; Igal, R.A. Stearoyl-CoA desaturase is involved in the control of proliferation, anchorage-independent growth, and survival in human transformed cells (2005), J. Biol. Chem., 280, 25339-25349.
[Man 2006] Man, W.C.; Miyazaki, M.; Chu, K.; Ntambi, J.M. Membrane topology of mouse stearoyl-CoA desaturase 1 (2006), J. Biol. Chem., 281, 1251-1260.
[Dobrzyn 2005] Dobrzyn, A.; Ntambi, J.M. Stearoyl-CoA desaturase as a new drug target for obesity treatment (2005), Obes. Rev., 6, 169-174.
[Dobrzyn 2008a] Dobrzyn, P.; Sampath, H.; Dobrzyn, A.; Miyazaki, M.; Ntambi, J.M. Loss of stearoyl-CoA desaturase 1 inhibits fatty acid oxidation and increases glucose utilization in the heart (2008), Am. J. Physiol. Endocrinol. Metab., 294, E357-E364.
[Chang 2008] Chang, Y.; Wesenberg, G.; Bingman, C.A.; Fox, B.G. In vivo inactivation of mycobacterial integral membrane stearoyl-CoA desaturase DesA3 by a C-terminal specific degradation process (2008), J. Bacteriol., 190, 6686-6696.
[Christianson 2008] Christianson, J.L.; Nicoloro, S.; Straubhaar, J.; Czech, M.P. Stearoyl-CoA desaturase 2 is required for peroxisome proliferator-activated receptor gamma expression and adipogenesis in cultured 3T3-L1 cells (2008), J. Biol. Chem., 283, 2906-2916.
[Liu 2007] Liu, G.; Lynch, J.K.; Freeman, J.; Liu, B.; Xin, Z.; Zhao, H.; Serby, M.D.; Kym, P.R.; Suhar, T.S.; Smith, H.T.; Cao, N.; Yang, R.; Janis, R.S.; Krauser, J.A.; Cepa, S.P.; Beno, D.W.; Sham, H.L.; Collins, C.A.; Surowy, T.K.; Camp, H.S. Discovery of potent, selective, orally bioavailable stearoyl-CoA desaturase 1 inhibitors (2007), J. Med. Chem., 50, 3086-3100.
[Toyama 2007] Toyama, T.; Kudo, N.; Mitsumoto, A.; Hibino, Y.; Tsuda, T.; Kawashima, Y. Stearoyl-CoA desaturase activity is elevated by the suppression of its degradation by clofibric acid in the liver of rats (2007), J. Pharmacol. Sci., 103, 383-390.
[Lengi 2007] Lengi, A.J.; Corl, B.A. Identification and characterization of a novel bovine stearoyl-CoA desaturase isoform with homology to human SCD5 (2007), Lipids, 42, 499-508.
[Wang 2008] Wang, J.; Yu, L.; Wang, H.; Gao, Y.; Schrementi, J.P.; Porter, R.K.; Yurek, D.A.; Kuo, M.; Suen, C.S.; Cao, G.; Bean, J.S.; Kauffman, R.F.; Qian, Y. Identification and characterization of hamster stearoyl-CoA desaturase isoforms (2008), Lipids, 43, 197-205.
[McNamara 2008] McNamara, R.K.; Liu, Y.; Jandacek, R.; Rider, T.; Tso, P. The aging human orbitofrontal cortex: decreasing polyunsaturated fatty acid composition and associated increases in lipogenic gene expression and stearoyl-CoA desaturase activity (2008), Prostaglandins Leukot. Essent. Fatty Acids, 78, 293-304.
[Goren 2008] Goren, M.A.; Fox, B.G. Wheat germ cell-free translation, purification, and assembly of a functional human stearoyl-CoA desaturase complex (2008), Protein Expr. Purif., 62, 171-178.
[Paton 2009] Paton, C.M.; Ntambi, J.M. Biochemical and physiological function of stearoyl-CoA desaturase (2009), Am. J. Physiol. Endocrinol. Metab., 297, E28-E37.
[Uto 2009b] Uto, Y.; Ogata, T.; Kiyotsuka, Y.; Miyazawa, Y.; Ueno, Y.; Kurata, H.; Deguchi, T.; Yamada, M.; Watanabe, N.; Takagi, T.; Wakimoto, S.; Okuyama, R.; Konishi, M.; Kurikawa, N.; Kono, K.; Osumi, J. Novel and potent inhibitors of stearoyl-CoA desaturase-1. Part II: Identification of 4-ethylamino-3-(2-hydroxyethoxy)-N-[5-(3-trifluoromethylbenzyl)thiazol-2-yl]benzamide and its biological evaluation (2009), Bioorg. Med. Chem. Lett., 19, 4159-4166.
[Matouskova 2008] Matouskova, P.; Luxova, A.; Matouskova, J.; Jiros, P.; Svatos, A.; Valterova, I.; Pichova, I. A DELTA9 desaturase from Bombus lucorum males: investigation of the biosynthetic pathway of marking pheromones (2008), ChemBioChem, 9, 2534-2541.
[Peter 2009] Peter, A.; Weigert, C.; Staiger, H.; Machicao, F.; Schick, F.; Machann, J.; Stefan, N.; Thamer, C.; Haering, H.U.; Schleicher, E. Individual stearoyl-CoA desaturase 1 expression modulates endoplasmic reticulum stress and inflammation in human myotubes and is associated with skeletal muscle lipid storage and insulin sensitivity in vivo (2009), Diabetes, 58, 1757-1765.
[Li 2009c] Li, Y.; Xu, X.; Dietrich, M.; Urlacher, V.; Schmid, R.; Ouyang, P.; He, B. Identification and functional expression of a DELTA9 fatty acid desaturase from the marine bacterium Pseudoalteromonas sp. MLY15 (2009), J. Mol. Catal. B, 56, 96-101.
[Gratraud 2009] Gratraud, P.; Huws, E.; Falkard, B.; Adjalley, S.; Fidock, D.A.; Berry, L.; Jacobs, W.R.; Baird, M.S.; Vial, H.; Kremer, L. Oleic acid biosynthesis in Plasmodium falciparum: Characterization of the stearoyl-CoA desaturase and investigation as a potential therapeutic target (2009), PLoS ONE, 4, e6889.
[Reh 2008] Reh, R.; Ozols, J.; Clement, B. Involvement of stearoyl-CoA desaturase in the reduction of amidoxime prodrugs (2008), Xenobiotica, 38, 1177-1190.
[Lienard 2010] Lienard, M.A.; Lassance, J.M.; Wang, H.L.; Zhao, C.H.; Piskur, J.; Johansson, T.; Loefstedt, C. Elucidation of the sex-pheromone biosynthesis producing 5,7-dodecadienes in Dendrolimus punctatus (Lepidoptera: Lasiocampidae) reveals DELTA 11- and DELTA 9-desaturases with unusual catalytic properties (2010), Insect Biochem. Mol. Biol., 40, 440-452.
[Green 2011] Green, C.; Olson, L. Modulation of palmitate-induced endoplasmic reticulum stress and apoptosis in pancreatic beta-cells by stearoyl-CoA desaturase and Elovl6 (2011), Am. J. Physiol. Endocrinol. Metab., 300, 640-649.
[Wu 2010] Wu, Z.; Li, D.; Gou, K. Overexpression of stearoyl-CoA desaturase-1 results in an increase of conjugated linoleic acid (CLA) and n-7 fatty acids in 293 cells (2010), Biochem. Biophys. Res. Commun., 398, 473-476.
[Tremblay 2010] Tremblay, A.E.; Tan, N.; Whittle, E.; Hodgson, D.J.; Dawson, B.; Buist, P.H.; Shanklin, J. Stereochemistry of 10-sulfoxidation catalyzed by a soluble Delta9 desaturase (2010), Org. Biomol. Chem., 8, 1322-1328.
[Koeberle 2016] Koeberle, A.; Loeser, K.; Thuermer, M. Stearoyl-CoA desaturase-1 and adaptive stress signaling (2016), Biochim. Biophys. Acta, 1861, 1719-1726 .
[Aardema 2017] Aardema, H.; van Tol, H.T.A.; Wubbolts, R.W.; Brouwers, J.F.H.M.; Gadella, B.M.; Roelen, B.A.J. Stearoyl-CoA desaturase activity in bovine cumulus cells protects the oocyte against saturated fatty acid stress (2017), Biol. Reprod., 96, 982-992 .
[Iwai 2016] Iwai, T.; Kume, S.; Chin-Kanasaki, M.; Kuwagata, S.; Araki, H.; Takeda, N.; Sugaya, T.; Uzu, T.; Maegawa, H.; Araki, S.I. Stearoyl-CoA desaturase-1 protects cells against lipotoxicity-mediated apoptosis in proximal tubular cells (2016), Int. J. Mol. Sci., 17, E1868 .
[Ma 2017] Ma, M.K.F.; Lau, E.Y.T.; Leung, D.H.W.; Lo, J.; Ho, N.P.Y.; Cheng, L.K.W.; Ma, S.; Lin, C.H.; Copland, J.A.; Ding, J.; Lo, R.C.L.; Ng, I.O.L.; Lee, T.K.W. Stearoyl-CoA desaturase regulates sorafenib resistance via modulation of ER stress-induced differentiation (2017), J. Hepatol., 67, 979-990 .
[Jung 2016] Jung, W.; Kim, E.J.; Han, S.J.; Choi, H.G.; Kim, S. Characterization of stearoyl-CoA desaturases from a psychrophilic antarctic copepod, Tigriopus kingsejongensis (2016), Mar. Biotechnol., 18, 564-574 .
[Yang 2017] Yang, C.; Lim, W.; Bazer, F.W.; Song, G. Oleic acid stimulation of motility of human extravillous trophoblast cells is mediated by stearoyl-CoA desaturase-1 activity (2017), Mol. Hum. Reprod., 23, 755-770 .
[Bai 2015] Bai, Y.; McCoy, J.G.; Levin, E.J.; Sobrado, P.; Rajashankar, K.R.; Fox, B.G.; Zhou, M. X-ray structure of a mammalian stearoyl-CoA desaturase (2015), Nature, 524, 252-256 .
[Rodriguez-Cuenca 2016] Rodriguez-Cuenca, S.; Whyte, L.; Hagen, R.; Vidal-Puig, A.; Fuller, M. Stearoyl-CoA desaturase 1 Is a key determinant of membrane lipid composition in 3T3-L1 adipocytes (2016), PLoS ONE, 11, e0162047 .
[Lyn 2014] Lyn, R.K.; Singaravelu, R.; Kargman, S.; OHara, S.; Chan, H.; Oballa, R.; Huang, Z.; Jones, D.M.; Ridsdale, A.; Russell, R.S.; Partridge, A.W.; Pezacki, J.P. Stearoyl-CoA desaturase inhibition blocks formation of hepatitis C virus-induced specialized membranes (2014), Sci. Rep., 4, 4549 .
[Chen 2016] Chen, L.; Ren, J.; Yang, L.; Li, Y.; Fu, J.; Li, Y.; Tian, Y.; Qiu, F.; Liu, Z.; Qiu, Y. Stearoyl-CoA desaturase-1 mediated cell apoptosis in colorectal cancer by promoting ceramide synthesis (2016), Sci. Rep., 6, 19665 .
[ALJohani 2017] ALJohani, A.M.; Syed, D.N.; Ntambi, J.M. Insights into stearoyl-CoA desaturase-1 regulation of systemic metabolism (2017), Trends Endocrinol. Metab., 28, 831-842 .